Prolongation of Action Potential Duration
Key event 1961, AOP-Wiki

Level of organisation: Organ
Upstream events: Inhibition of rapid delayed rectifying potassium current; Cardiac ion channels blockade; Inhibition, Ether-a-go-go (ERG) voltage-gated potassium channel
Downstream events: Prolongation of QT interval; Increased the early premature depolarizations during repolarization

Part of:
- hERG channel blockade leading to sudden cardiac death (AOP 433, as key event)
- Cardiac ion channels blockade  leading to  increased incidence of cardiovascular morbidity and mortality (AOP 519, as key event)
- Inhibition, Ether-a-go-go (ERG) Voltage-Gated Potassium Channel leading to heart failure (AOP 555, as key event)